SBML model, repository matthiaskoenig/sbmlutils: LRd01.ode

XPP model
This model was converted from XPP ode format to SBML using sbmlutils-0.1.5a6.
# Cardiac ventricular action potential (Luo Rudy dynamic model) (Luo Rudy 1994) used # in (Wang et al 2006) # LRdt01.ode #
# Initial Conditions init V=-85.2119207874627, Cai=0.000117482029668194 init m=0.00149183115674257, h=0.985596581239651, j=0.990898461370389 init d=5.82597094505446e-6 init f=0.997765362821995 init b=0.00136737866785149 init g=0.98881442877378 init xr=0.000204700363126417 init xs1=0.00660746743356887 init xs2=0.0303768241233812 init zdv=0.0144622472219576 init ydv=0.999945568566232 init Ca_JSR=1.12791401197882, Ca_NSR=1.76731003671612 init APtrack=9.65910542308504e-196, APtrack2=5.33944967562997e-195, APtrack3=0.000129515197402902 init CaFluxtr=2.69380318286645e-196 init O_track=0, O_track2=0, O_track3=0 init Na_i=13.3649235394859, Ki=141.056872392446
# Stimulation Protocol Par period=200 Par pulse=25.5 Par tf=0, tp=2, tstart=50 ts=t-tstart Iapp = -pulse*(heav(mod(ts,period)-tf)-heav(mod(ts,period)-(tf+tp)))
# Constant Variables Number Rgas=8314, Temp=310, Fara=96485 Number delta_m=1e-5 Number gg_Nai=0.75, gg_Nao=0.75, gg_Ki=0.75, gg_Ko=0.75, gg_Cai=1, gg_Cao=0.341 Number Km_Ca=0.0006 Number g_CaT=0.05 Number K_mpCa=0.0005 Number I_pCa=1.15 Number II_NaK=2.25 Number K_mNai=10 Number K_mKo=1.5 Number K_m_ns_Ca=0.0012 Number A_cap=0.0001534 Number G_rel_max=60 Number Grelover=4 Number tau_tr=180 Number K_mrel=0.0008 Number delCaith=0.00018 Number CSQN_max=10 Number KmCSQN=0.8 Number K_mup=0.00092 Number Iup=0.00875 Number CaNSRmax=15 Number K_mTn=0.0005 Number KmCMDN=0.00238 Number Tn_max=0.07 Number CMDNmax=0.05 Number CSQN_Th=0.7, Log_Th=0.98
# Parameters Par tauT1=0.5, tauT2=0.5 Par GG_Kr=0.02614, GG_Ks=0.433 Par Nao=140, Ko=5.4, Cao=1.8 Par g_Na=16 Par P_Ca=0.00054, P_Na=6.75e-7, P_K=1.93e-7 Par PNaK=0.01833 Par GG_K1=0.75 Par g_Kp=0.00552 Par g_K_Na=0.12848 Par nKNa=2.8 Par kdKNa=66 Par iKATP_on=1 Par nATP=0.24 Par N_area=5e-5 Par ATPi=3 Par hATP=2 Par kATP=0.00025 Par g_Nab=0.004 Par g_Cab=0.003016 Par P_ns_Ca=1.75e-7 Par c1=0.00025, c2=0.0001, gamma=0.15
# Functions E_Na = Rgas*Temp/Fara*ln(Nao/Na_i) alpha_m=heav(abs(V+47.13)-delta_m)*(0.32*(V+47.13)/(1-exp(-0.1*(V+47.13))))+heav(delta_m-abs(V+47.13))*3.2 beta_m = 0.08*exp(-V/11) alpha_h=heav(-40-V)*(0.135*exp((80+V)/(-6.8)))+heav(V-(-40))*0 beta_h=heav(-40-V)*(3.56*exp(0.079*V)+310000*exp(0.35*V))+heav(V-(-40))*(1/(0.13*(1+exp((V+10.66)/(-11.1))))) alpha_j=heav(-40-V)*(-(127140*exp(0.2444*V)+3.474e-5*exp(-0.04391*V))*(V+37.78)/(1+exp(0.311*(V+79.23))))+heav(V-(-40))*0 beta_j= heav(-V-40)*((0.1212 * exp( - (0.01052 * V)) / (1.0 + exp( - (0.1378 * (40.14 + V)))))) + heav(V+40)*((0.3 * exp( - (2.535E-7 * V)) / (1.0 + exp( - (0.1 * (32.0 + V)))))) d_inf = 1/(1+exp(-(V+10)/6.24)) tau_d=heav(1e-5-abs(V+10))*1/(0.035*6.24*2)+heav(abs(V+10)-1e-5)*1*d_inf*(1-exp(-(V+10)/6.24))/(0.035*(V+10)) alpha_d = d_inf/tau_d beta_d = (1-d_inf)/tau_d f_inf = 1/(1+exp((V+35.06)/8.6))+0.6/(1+exp((50-V)/20)) tau_f = 1/(0.0197*exp(-(0.0337*(V+10))^2)+0.02) alpha_f = f_inf/tau_f beta_f = (1-f_inf)/tau_f f' = alpha_f*(1-f)-beta_f*f f_Ca = 1/(1+Cai/Km_Ca) b_inf = 1/(1+exp(-(V+14)/10.8)) tau_b = 3.7+6.1/(1+exp((V+25)/4.5)) b' = (b_inf-b)/tau_b g_inf = 1/(1+exp((V+60)/5.6)) tau_g=heav(0-V)*(-0.875*V+12)+heav(V-0)*12 g_Kr = GG_Kr*(Ko/5.4)^(0.5) Rect = 1/(1+exp((V+9)/22.4)) xr_inf = 1/(1+exp(-(V+21.5)/7.5)) tau_xr = 1/(0.00138*(V+14.2)/(1-exp(-0.123*(V+14.2)))+0.00061*(V+38.9)/(exp(0.145*(V+38.9))-1)) E_Ks = Rgas*Temp/Fara*ln((Ko+PNaK*Nao)/(Ki+PNaK*Na_i)) g_Ks = GG_Ks*(1+0.6/(1+((3.8e-5/Cai)^1.4))) xs1_inf = 1/(1+exp(-(V-1.5)/16.7)) tau_xs1 = 1/(7.19e-5*(V+30)/(1-exp(-0.148*(V+30)))+0.000131*(V+30)/(exp(0.0687*(V+30))-1)) xs2_inf = 1/(1+exp(-(V-1.5)/16.7)) tau_xs2 = 4/(7.19e-5*(V+30)/(1-exp(-0.148*(V+30)))+0.000131*(V+30)/(exp(0.0687*(V+30))-1)) g_K1 = GG_K1*(Ko/5.4)^(0.5) E_K = Rgas*Temp/Fara*ln(Ko/Ki) alpha_K1 = 1.02/(1+exp(0.2385*(V-E_K-59.215))) beta_K1 = 1*(0.49124*exp(0.08032*(V-E_K+5.476))+exp(0.06175*(V-E_K-594.31)))/(1+exp(-0.5143*(V-E_K+4.753))) K1_inf = alpha_K1/(alpha_K1+beta_K1) Kp = 1/(1+exp((7.488-V)/5.98)) i_Kp = g_Kp*Kp*(V-E_K) pona = 0.85/(1+((kdKNa/Na_i)^nKNa)) pov = 0.8-0.65/(1+exp((V+125)/15)) g_K_ATP = iKATP_on*0.000193/N_area pATP = 1/(1+((ATPi/kATP)^hATP)) GKbarT = g_K_ATP*pATP*((Ko/4)^nATP) g_to = 0*0.5 rvdv = exp(V/100) alpha_zdv = 10*exp((V-40)/25)/(1+exp((V-40)/25)) beta_zdv = 10*exp(-(V+90)/25)/(1+exp(-(V+90)/25)) tau_zdv = 1/(alpha_zdv+beta_zdv) zdv_ss = alpha_zdv/(alpha_zdv+beta_zdv) alpha_ydv = 0.015/(1+exp((V+60)/5)) beta_ydv = 0.1*exp((V+25)/5)/(1+exp((V+25)/5)) tau_ydv = 1/(alpha_ydv+beta_ydv) ydv_ss = alpha_ydv/(alpha_ydv+beta_ydv) E_Ca = Rgas*Temp/(2*Fara)*ln(Cao/Cai) sigma = 1/7*(exp(Nao/67.3)-1) f_NaK = 1/(1+0.1245*exp(-0.1*V*Fara/(Rgas*Temp))+0.0365*sigma*exp(-V*Fara/(Rgas*Temp))) Ins_Na = P_ns_Ca*(1^2)*V*(Fara^2)/(Rgas*Temp)*(gg_Nai*Na_i*exp(1*V*Fara/(Rgas*Temp))-gg_Nao*Nao)/(exp(1*V*Fara/(Rgas*Temp))-1) Ins_K = P_ns_Ca*(1^2)*V*(Fara^2)/(Rgas*Temp)*(gg_Ki*Ki*exp(1*V*Fara/(Rgas*Temp))-gg_Ko*Ko)/(exp(1*V*Fara/(Rgas*Temp))-1) Vmyo = 0.68*pi*0.1*(0.011^2) VJSR = 0.0048*pi*0.1*(0.011^2) VNSR = 0.0552*pi*0.1*(0.011^2) Kleak = Iup/CaNSRmax
# Currents i_Na = g_Na*(m^3)*h*j*(V-E_Na) ICaCa = (P_Ca*(2^2)*V*(Fara^2)/(Rgas*Temp))*(gg_Cai*Cai*exp(2*V*Fara/(Rgas*Temp))-gg_Cao*Cao)/(exp(2*V*Fara/(Rgas*Temp))-1) ICaNa = P_Na*(1^2)*V*(Fara^2)/(Rgas*Temp)*(gg_Nai*Na_i*exp(1*V*Fara/(Rgas*Temp))-gg_Nao*Nao)/(exp(1*V*Fara/(Rgas*Temp))-1) ICaK = P_K*(1^2)*V*(Fara^2)/(Rgas*Temp)*(gg_Ki*Ki*exp(1*V*Fara/(Rgas*Temp))-gg_Ko*Ko)/(exp(1*V*Fara/(Rgas*Temp))-1) i_CaCa = d*f*f_Ca*ICaCa i_CaNa = d*f*f_Ca*ICaNa i_CaK = d*f*f_Ca*ICaK iCaL = i_CaCa+i_CaK+i_CaNa iCaT = g_CaT*b*b*g*(V-E_Ca) i_Kr = g_Kr*xr*Rect*(V-E_K) i_Ks = g_Ks*xs1*xs2*(V-E_Ks) i_K1 = g_K1*K1_inf*(V-E_K) iKNa = g_K_Na*pona*pov*(V-E_K) iKATP = GKbarT*(V-E_K) i_to = g_to*(zdv^3)*ydv*rvdv*(V-E_K) ipCa = I_pCa*Cai/(K_mpCa+Cai) i_Ca_b = g_Cab*(V-E_Ca) iNab = g_Nab*(V-E_Na) iNaK = II_NaK*f_NaK*1/(1+(K_mNai/Na_i)^2)*Ko/(Ko+K_mKo) i_NaCa = c1*exp((gamma-1)*V*Fara/(Rgas*Temp))*(exp(V*Fara/(Rgas*Temp))*(Na_i^3)*Cao-(Nao^3)*Cai)/(1+c2*exp((gamma-1)*V*Fara/(Rgas*Temp))*(exp(V*Fara/(Rgas*Temp))*(Na_i^3)*Cao+(Nao^3)*Cai)) insNa = Ins_Na*1/(1+((K_m_ns_Ca/Cai)^3)) insK = Ins_K*1/(1+((K_m_ns_Ca/Cai)^3)) insCa = insNa+insK i_rel = G_relVis*(Ca_JSR-Cai) i_up = Iup*Cai/(Cai+K_mup) i_leak = Kleak*Ca_NSR i_tr = (Ca_NSR-Ca_JSR)/tau_tr
# Control of Calcium Fluxes During an Action Potential APtrack' = heav(dV_dt-150)*(100*(1-APtrack)-tauT1*APtrack)+ \ heav(150-dV_dt)*(-tauT2*APtrack) APtrack2' = heav(0.2-APtrack)*heav(APtrack-0.18)*(100*(1-APtrack2)-0.5*APtrack2)+heav(APtrack-0.2)*(-0.5*APtrack2)+heav(0.18-APtrack)*(-0.5*APtrack2) APtrack3' = heav(0.2-APtrack)*heav(APtrack-0.18)*(100*(1-APtrack3)-0.5*APtrack3)+heav(APtrack-0.2)*(-0.01*APtrack3)+heav(0.18-APtrack)*(-0.01*APtrack3) CaFluxtr'=heav(APtrack-0.2)*(-1*A_cap*(i_CaCa+iCaT-2*i_NaCa+ipCa+i_Ca_b)/(2*Vmyo*Fara))+heav(APtrack2-0.01)*heav(0.2-APtrack)*0+ \ heav(0.01-APtrack2)*(-0.5*CaFluxtr) O_track'=heav(1/(1+KmCSQN/Ca_JSR)-CSQN_Th)*heav(0.37-O_track3)*heav(0.37-APtrack3)*(50*(1-O_track))+ \ heav(CSQN_Th-1/(1+KmCSQN/Ca_JSR))*(-0.5*O_track)+heav(O_track3-0.37)*(-0.5*O_track)+heav(APtrack3-0.37)*(-0.5*O_track) O_track2'=heav(O_track - Log_Th)*heav(Log_Th- O_track2)*(50*(1-O_track2))+heav(Log_Th-O_track)*(-0.5*O_track2)+heav(O_track2-Log_Th)*(-0.5*O_track2) O_track3'=heav(O_track - Log_Th)*heav(Log_Th-O_track3)*(50*(1-O_track3))+heav(Log_Th-O_track)*(-0.01*O_track3)+heav(O_track3-Log_Th)*(-0.01*O_track3) G_relVis=heav(CaFluxtr-delCaith)*((G_rel_max*(CaFluxtr-delCaith)/(K_mrel+CaFluxtr-delCaith))*(1-APtrack2)*APtrack2)+ \ heav(delCaith-CaFluxtr)*heav(O_track2-0)*(Grelover*(1-O_track2)*O_track2)+heav(delCaith-CaFluxtr)*0+heav(CaFluxtr-delCaith)*0+heav(0-O_track2)*0
# Differential Wquations dV_dt = -(i_Na+iCaL+iCaT+i_Kr+i_Ks+iKNa+iKATP+i_to+i_K1+i_Kp+i_NaCa+ipCa+iNab+i_Ca_b+iNaK+insCa+Iapp) V' = dV_dt m' = alpha_m*(1-m)-beta_m*m h' = alpha_h*(1-h)-beta_h*h j' = alpha_j*(1-j)-beta_j*j d' = alpha_d*(1-d)-beta_d*d g' = (g_inf-g)/tau_g xr' = (xr_inf-xr)/tau_xr xs1' = (xs1_inf-xs1)/tau_xs1 xs2' = (xs2_inf-xs2)/tau_xs2 zdv' = (zdv_ss-zdv)/tau_zdv ydv' = (ydv_ss-ydv)/tau_ydv Cai' = 1/(1+CMDNmax*KmCMDN/(KmCMDN+Cai)^2+ \ Tn_max*K_mTn/(K_mTn+Cai)^2)*(-1*A_cap*(i_CaCa+iCaT-2*i_NaCa+ipCa+i_Ca_b)/(2*Vmyo*Fara)+i_rel*VJSR/Vmyo+(i_leak-i_up)*VNSR/Vmyo) Ca_JSR' = (1/(1+CSQN_max*KmCSQN/(KmCSQN+Ca_JSR)^2))*(i_tr-i_rel) Ca_NSR' = -i_tr*VJSR/VNSR-i_leak+i_up Na_i' = -1*(i_Na+i_CaNa+iNab+insNa+i_NaCa*3+iNaK*3)*A_cap/(Vmyo*Fara) Ki' = -1*(-Iapp+i_CaK+i_Kr+i_Ks+i_K1+i_Kp+iKNa+iKATP+i_to+insK+(-iNaK)*2)*A_cap/(Vmyo*Fara)
aux ikr=i_Kr aux iks=i_Ks # only t, Ca_JSR, V
# Numerical and plotting parameters for xpp @ method=euler, bounds=1000000, dt=0.01, maxstores=1000000, total=3000 @ ylo=-95, yhi=55, yp=V, xlo=0, xhi=3000, nout=1
done
This file has been produced by sbmlutils.
Copyright © 2017 Matthias Koenig
Redistribution and use 


Rules and equations
- d(f)/dt = alpha_f * (1 - f) - beta_f * f
- d(b)/dt = (b_inf - b) / tau_b
- d(APtrack)/dt = heav(dV_dt - 150) * (100 * (1 - APtrack) - tauT1 * APtrack) + heav(150 - dV_dt) * (-tauT2) * APtrack
- d(APtrack2)/dt = heav(0.2 - APtrack) * heav(APtrack - 0.18) * (100 * (1 - APtrack2) - 0.5 * APtrack2) + heav(APtrack - 0.2) * (-0.5) * APtrack2 + heav(0.18 - APtrack) * (-0.5) * APtrack2
- d(APtrack3)/dt = heav(0.2 - APtrack) * heav(APtrack - 0.18) * (100 * (1 - APtrack3) - 0.5 * APtrack3) + heav(APtrack - 0.2) * (-0.01) * APtrack3 + heav(0.18 - APtrack) * (-0.01) * APtrack3
- d(CaFluxtr)/dt = heav(APtrack - 0.2) * (-1) * A_cap * (i_CaCa + iCaT - 2 * i_NaCa + ipCa + i_Ca_b) / (2 * Vmyo * Fara) + heav(APtrack2 - 0.01) * heav(0.2 - APtrack) * 0 + heav(0.01 - APtrack2) * (-0.5) * CaFluxtr
- d(O_track)/dt = heav(1 / (1 + KmCSQN / Ca_JSR) - CSQN_Th) * heav(0.37 - O_track3) * heav(0.37 - APtrack3) * 50 * (1 - O_track) + heav(CSQN_Th - 1 / (1 + KmCSQN / Ca_JSR)) * (-0.5) * O_track + heav(O_track3 - 0.37) * (-0.5) * O_track + heav(APtrack3 - 0.37) * (-0.5) * O_track
- d(O_track2)/dt = heav(O_track - Log_Th) * heav(Log_Th - O_track2) * 50 * (1 - O_track2) + heav(Log_Th - O_track) * (-0.5) * O_track2 + heav(O_track2 - Log_Th) * (-0.5) * O_track2
- d(O_track3)/dt = heav(O_track - Log_Th) * heav(Log_Th - O_track3) * 50 * (1 - O_track3) + heav(Log_Th - O_track) * (-0.01) * O_track3 + heav(O_track3 - Log_Th) * (-0.01) * O_track3
- d(V)/dt = dV_dt
- d(m)/dt = alpha_m * (1 - m) - beta_m * m
- d(h)/dt = alpha_h * (1 - h) - beta_h * h
- d(j)/dt = alpha_j * (1 - j) - beta_j * j
- d(d)/dt = alpha_d * (1 - d) - beta_d * d
- d(g)/dt = (g_inf - g) / tau_g
- d(xr)/dt = (xr_inf - xr) / tau_xr
- d(xs1)/dt = (xs1_inf - xs1) / tau_xs1
- d(xs2)/dt = (xs2_inf - xs2) / tau_xs2
- d(zdv)/dt = (zdv_ss - zdv) / tau_zdv
- d(ydv)/dt = (ydv_ss - ydv) / tau_ydv
- d(Cai)/dt = 1 / (1 + CMDNmax * KmCMDN / (KmCMDN + Cai)^2 + Tn_max * K_mTn / (K_mTn + Cai)^2) * ((-1) * A_cap * (i_CaCa + iCaT - 2 * i_NaCa + ipCa + i_Ca_b) / (2 * Vmyo * Fara) + i_rel * VJSR / Vmyo + (i_leak - i_up) * VNSR / Vmyo)
- d(Ca_JSR)/dt = 1 / (1 + CSQN_max * KmCSQN / (KmCSQN + Ca_JSR)^2) * (i_tr - i_rel)
- d(Ca_NSR)/dt = (-i_tr) * VJSR / VNSR - i_leak + i_up
- d(Na_i)/dt = (-1) * (i_Na + i_CaNa + iNab + insNa + i_NaCa * 3 + iNaK * 3) * A_cap / (Vmyo * Fara)
- d(Ki)/dt = (-1) * (-Iapp + i_CaK + i_Kr + i_Ks + i_K1 + i_Kp + iKNa + iKATP + i_to + insK + (-iNaK) * 2) * A_cap / (Vmyo * Fara)
- ts = t - tstart
- Iapp = (-pulse) * (heav(mod(ts, period) - tf) - heav(mod(ts, period) - (tf + tp)))
- E_Na = Rgas * Temp / Fara * ln(Nao / Na_i)
- alpha_m = heav(abs(V + 47.13) - delta_m) * 0.32 * (V + 47.13) / (1 - exp((-0.1) * (V + 47.13))) + heav(delta_m - abs(V + 47.13)) * 3.2
- beta_m = 0.08 * exp((-V) / 11)
- alpha_h = heav(-40 - V) * 0.135 * exp((80 + V) / (-6.8)) + heav(V - (-40)) * 0
- beta_h = heav(-40 - V) * (3.56 * exp(0.079 * V) + 310000 * exp(0.35 * V)) + heav(V - (-40)) * 1 / (0.13 * (1 + exp((V + 10.66) / (-11.1))))
- alpha_j = heav(-40 - V) * (-(127140 * exp(0.2444 * V) + 3.474e-05 * exp((-0.04391) * V))) * (V + 37.78) / (1 + exp(0.311 * (V + 79.23))) + heav(V - (-40)) * 0
- beta_j = heav(-V - 40) * 0.1212 * exp(-0.01052 * V) / (1 + exp(-0.1378 * (40.14 + V))) + heav(V + 40) * 0.3 * exp(-2.535e-07 * V) / (1 + exp(-0.1 * (32 + V)))
- d_inf = 1 / (1 + exp((-(V + 10)) / 6.24))
- tau_d = heav(1e-05 - abs(V + 10)) * 1 / (0.035 * 6.24 * 2) + heav(abs(V + 10) - 1e-05) * 1 * d_inf * (1 - exp((-(V + 10)) / 6.24)) / (0.035 * (V + 10))
- alpha_d = d_inf / tau_d
- beta_d = (1 - d_inf) / tau_d
- f_inf = 1 / (1 + exp((V + 35.06) / 8.6)) + 0.6 / (1 + exp((50 - V) / 20))
- tau_f = 1 / (0.0197 * exp(-(0.0337 * (V + 10))^2) + 0.02)
- alpha_f = f_inf / tau_f
- beta_f = (1 - f_inf) / tau_f
- f_Ca = 1 / (1 + Cai / Km_Ca)
- b_inf = 1 / (1 + exp((-(V + 14)) / 10.8))
- tau_b = 3.7 + 6.1 / (1 + exp((V + 25) / 4.5))
- g_inf = 1 / (1 + exp((V + 60) / 5.6))
- tau_g = heav(0 - V) * ((-0.875) * V + 12) + heav(V - 0) * 12
- g_Kr = GG_Kr * (Ko / 5.4)^0.5
- Rect = 1 / (1 + exp((V + 9) / 22.4))
- xr_inf = 1 / (1 + exp((-(V + 21.5)) / 7.5))
- tau_xr = 1 / (0.00138 * (V + 14.2) / (1 - exp((-0.123) * (V + 14.2))) + 0.00061 * (V + 38.9) / (exp(0.145 * (V + 38.9)) - 1))
- E_Ks = Rgas * Temp / Fara * ln((Ko + PNaK * Nao) / (Ki + PNaK * Na_i))
- g_Ks = GG_Ks * (1 + 0.6 / (1 + (3.8e-05 / Cai)^1.4))
- xs1_inf = 1 / (1 + exp((-(V - 1.5)) / 16.7))
- tau_xs1 = 1 / (7.19e-05 * (V + 30) / (1 - exp((-0.148) * (V + 30))) + 0.000131 * (V + 30) / (exp(0.0687 * (V + 30)) - 1))
- xs2_inf = 1 / (1 + exp((-(V - 1.5)) / 16.7))
- tau_xs2 = 4 / (7.19e-05 * (V + 30) / (1 - exp((-0.148) * (V + 30))) + 0.000131 * (V + 30) / (exp(0.0687 * (V + 30)) - 1))
- g_K1 = GG_K1 * (Ko / 5.4)^0.5
- E_K = Rgas * Temp / Fara * ln(Ko / Ki)
- alpha_K1 = 1.02 / (1 + exp(0.2385 * (V - E_K - 59.215)))
- beta_K1 = 1 * (0.49124 * exp(0.08032 * (V - E_K + 5.476)) + exp(0.06175 * (V - E_K - 594.31))) / (1 + exp((-0.5143) * (V - E_K + 4.753)))
- K1_inf = alpha_K1 / (alpha_K1 + beta_K1)
- Kp = 1 / (1 + exp((7.488 - V) / 5.98))
- i_Kp = g_Kp * Kp * (V - E_K)
- pona = 0.85 / (1 + (kdKNa / Na_i)^nKNa)
- pov = 0.8 - 0.65 / (1 + exp((V + 125) / 15))
- g_K_ATP = iKATP_on * 0.000193 / N_area
- pATP = 1 / (1 + (ATPi / kATP)^hATP)
- GKbarT = g_K_ATP * pATP * (Ko / 4)^nATP
- g_to = 0 * 0.5
- rvdv = exp(V / 100)
- alpha_zdv = 10 * exp((V - 40) / 25) / (1 + exp((V - 40) / 25))
- beta_zdv = 10 * exp((-(V + 90)) / 25) / (1 + exp((-(V + 90)) / 25))
- tau_zdv = 1 / (alpha_zdv + beta_zdv)
- zdv_ss = alpha_zdv / (alpha_zdv + beta_zdv)
- alpha_ydv = 0.015 / (1 + exp((V + 60) / 5))
- beta_ydv = 0.1 * exp((V + 25) / 5) / (1 + exp((V + 25) / 5))
- tau_ydv = 1 / (alpha_ydv + beta_ydv)
- ydv_ss = alpha_ydv / (alpha_ydv + beta_ydv)
- E_Ca = Rgas * Temp / (2 * Fara) * ln(Cao / Cai)
- sigma = 1 / 7 * (exp(Nao / 67.3) - 1)
- f_NaK = 1 / (1 + 0.1245 * exp((-0.1) * V * Fara / (Rgas * Temp)) + 0.0365 * sigma * exp((-V) * Fara / (Rgas * Temp)))
- Ins_Na = P_ns_Ca * 1^2 * V * Fara^2 / (Rgas * Temp) * (gg_Nai * Na_i * exp(1 * V * Fara / (Rgas * Temp)) - gg_Nao * Nao) / (exp(1 * V * Fara / (Rgas * Temp)) - 1)
- Ins_K = P_ns_Ca * 1^2 * V * Fara^2 / (Rgas * Temp) * (gg_Ki * Ki * exp(1 * V * Fara / (Rgas * Temp)) - gg_Ko * Ko) / (exp(1 * V * Fara / (Rgas * Temp)) - 1)
- Vmyo = 0.68 * pi * 0.1 * 0.011^2
- VJSR = 0.0048 * pi * 0.1 * 0.011^2
- VNSR = 0.0552 * pi * 0.1 * 0.011^2
- Kleak = Iup / CaNSRmax
- i_Na = g_Na * m^3 * h * j * (V - E_Na)
- ICaCa = P_Ca * 2^2 * V * Fara^2 / (Rgas * Temp) * (gg_Cai * Cai * exp(2 * V * Fara / (Rgas * Temp)) - gg_Cao * Cao) / (exp(2 * V * Fara / (Rgas * Temp)) - 1)
- ICaNa = P_Na * 1^2 * V * Fara^2 / (Rgas * Temp) * (gg_Nai * Na_i * exp(1 * V * Fara / (Rgas * Temp)) - gg_Nao * Nao) / (exp(1 * V * Fara / (Rgas * Temp)) - 1)
- ICaK = P_K * 1^2 * V * Fara^2 / (Rgas * Temp) * (gg_Ki * Ki * exp(1 * V * Fara / (Rgas * Temp)) - gg_Ko * Ko) / (exp(1 * V * Fara / (Rgas * Temp)) - 1)
- i_CaCa = d * f * f_Ca * ICaCa
- i_CaNa = d * f * f_Ca * ICaNa
- i_CaK = d * f * f_Ca * ICaK
- iCaL = i_CaCa + i_CaK + i_CaNa
- iCaT = g_CaT * b * b * g * (V - E_Ca)
- i_Kr = g_Kr * xr * Rect * (V - E_K)
- i_Ks = g_Ks * xs1 * xs2 * (V - E_Ks)
- i_K1 = g_K1 * K1_inf * (V - E_K)
- iKNa = g_K_Na * pona * pov * (V - E_K)
- iKATP = GKbarT * (V - E_K)
- i_to = g_to * zdv^3 * ydv * rvdv * (V - E_K)
- ipCa = I_pCa * Cai / (K_mpCa + Cai)
- i_Ca_b = g_Cab * (V - E_Ca)
- iNab = g_Nab * (V - E_Na)
- iNaK = II_NaK * f_NaK * 1 / (1 + (K_mNai / Na_i)^2) * Ko / (Ko + K_mKo)
- i_NaCa = c1 * exp((gamma - 1) * V * Fara / (Rgas * Temp)) * (exp(V * Fara / (Rgas * Temp)) * Na_i^3 * Cao - Nao^3 * Cai) / (1 + c2 * exp((gamma - 1) * V * Fara / (Rgas * Temp)) * (exp(V * Fara / (Rgas * Temp)) * Na_i^3 * Cao + Nao^3 * Cai))
- insNa = Ins_Na * 1 / (1 + (K_m_ns_Ca / Cai)^3)
- insK = Ins_K * 1 / (1 + (K_m_ns_Ca / Cai)^3)
- insCa = insNa + insK
- i_rel = G_relVis * (Ca_JSR - Cai)
- i_up = Iup * Cai / (Cai + K_mup)
- i_leak = Kleak * Ca_NSR
- i_tr = (Ca_NSR - Ca_JSR) / tau_tr
- G_relVis = heav(CaFluxtr - delCaith) * G_rel_max * (CaFluxtr - delCaith) / (K_mrel + CaFluxtr - delCaith) * (1 - APtrack2) * APtrack2 + heav(delCaith - CaFluxtr) * heav(O_track2 - 0) * Grelover * (1 - O_track2) * O_track2 + heav(delCaith - CaFluxtr) * 0 + heav(CaFluxtr - delCaith) * 0 + heav(0 - O_track2) * 0
- dV_dt = -(i_Na + iCaL + iCaT + i_Kr + i_Ks + iKNa + iKATP + i_to + i_K1 + i_Kp + i_NaCa + ipCa + iNab + i_Ca_b + iNaK + insCa + Iapp)
- ikr = i_Kr
- iks = i_Ks

Functions
- max(x, y) = {x if x > y; otherwise y}
- min(x, y) = {x if x < y; otherwise y}
- heav(x) = {0 if x < 0; 1 if x > 0}

Parameters
V = -85.2119; Cai = 0.000117482; m = 0.00149183; h = 0.985597; j = 0.990898; d = 5.82597e-06; f = 0.997765; b = 0.00136738; g = 0.988814; xr = 0.0002047; xs1 = 0.00660747; xs2 = 0.0303768
zdv = 0.0144622; ydv = 0.999946; Ca_JSR = 1.12791; Ca_NSR = 1.76731; APtrack = 9.65911e-196; APtrack2 = 5.33945e-195; APtrack3 = 0.000129515; CaFluxtr = 2.6938e-196; O_track = 0; O_track2 = 0; O_track3 = 0; Na_i = 13.3649
Ki = 141.057; period = 200; pulse = 25.5; tf = 0; tp = 2; tstart = 50; Rgas = 8314; Temp = 310; Fara = 96485; delta_m = 1e-05; gg_Nai = 0.75; gg_Nao = 0.75
gg_Ki = 0.75; gg_Ko = 0.75; gg_Cai = 1; gg_Cao = 0.341; Km_Ca = 0.0006; g_CaT = 0.05; K_mpCa = 0.0005; I_pCa = 1.15; II_NaK = 2.25; K_mNai = 10; K_mKo = 1.5; K_m_ns_Ca = 0.0012
A_cap = 0.0001534; G_rel_max = 60; Grelover = 4; tau_tr = 180; K_mrel = 0.0008; delCaith = 0.00018; CSQN_max = 10; KmCSQN = 0.8; K_mup = 0.00092; Iup = 0.00875; CaNSRmax = 15; K_mTn = 0.0005
KmCMDN = 0.00238; Tn_max = 0.07; CMDNmax = 0.05; CSQN_Th = 0.7; Log_Th = 0.98; tauT1 = 0.5; tauT2 = 0.5; GG_Kr = 0.02614; GG_Ks = 0.433; Nao = 140; Ko = 5.4; Cao = 1.8
g_Na = 16; P_Ca = 0.00054; P_Na = 6.75e-07; P_K = 1.93e-07; PNaK = 0.01833; GG_K1 = 0.75; g_Kp = 0.00552; g_K_Na = 0.12848; nKNa = 2.8; kdKNa = 66; iKATP_on = 1; nATP = 0.24
N_area = 5e-05; ATPi = 3; hATP = 2; kATP = 0.00025; g_Nab = 0.004; g_Cab = 0.003016; P_ns_Ca = 1.75e-07; c1 = 0.00025; c2 = 0.0001; gamma = 0.15